HIV Envelope Protein gp120
Homo sapiens, Comparative Toxicogenomics Database, MeSH D015699

Interactions in context:
- [HIV Envelope Protein gp120 co-treated with Hydrocortisone] results in increased expression of FAS mRNA (PMID 11075952)
- [HIV Envelope Protein gp120 co-treated with Methamphetamine] promotes the reaction [lipopolysaccharide, E. coli O26-B6 results in increased expression of MMP9 mRNA] (PMID 21425912)
- [HIV Envelope Protein gp120 co-treated with Methamphetamine] promotes the reaction [lipopolysaccharide, E. coli O26-B6 results in increased secretion of and results in increased activity of MMP9 protein] (PMID 21425912)
- HIV Envelope Protein gp120 promotes the reaction [lipopolysaccharide, E. coli O26-B6 results in increased expression of MMP9 mRNA] (PMID 21425912)
- HIV Envelope Protein gp120 promotes the reaction [lipopolysaccharide, E. coli O26-B6 results in increased secretion of MMP9 protein] (PMID 21425912)

Effects on cell and tissue processes:
- [HIV Envelope Protein gp120 co-treated with Hydrocortisone] results in increased apoptotic DNA fragmentation, in Leukocytes, Mononuclear (PMID 11075952)
- HIV Envelope Protein gp120 results in increased apoptotic DNA fragmentation, in CD4-Positive T-Lymphocytes (PMID 11075952)
- Ascorbic Acid inhibits the reaction [HIV Envelope Protein gp120 results in increased apoptotic process], in Cells, Cultured, Th1 Cells (PMID 9247148)
- Cyclosporine inhibits the reaction [HIV Envelope Protein gp120 results in increased apoptotic process], in Cells, Cultured, Th1 Cells (PMID 9247148)
- Genistein inhibits the reaction [HIV Envelope Protein gp120 results in increased apoptotic process], in Cells, Cultured, Th1 Cells (PMID 9247148)
- Glutathione inhibits the reaction [HIV Envelope Protein gp120 results in increased apoptotic process], in Cells, Cultured, Th1 Cells (PMID 9247148)
- [HIV Envelope Protein gp120 co-treated with Hydrocortisone] results in increased apoptotic process, in Leukocytes, Mononuclear (PMID 11075952)
- HIV Envelope Protein gp120 results in increased apoptotic process, in Cells, Cultured, Th1 Cells (PMID 9247148)
